Kinetic measurements of one enzymatic reaction
Mycobacterium tuberculosis: non-specific serine/threonine protein kinase (EC 2.7.11.1).
  - forward direction; recombinant; pH 7.2, 21 °C; concentration(Mg2+) 0.005 M, Km(Rv0681) 1.982e-05 M, concentration(Rv0681) 0 to 5e-07 M, concentration(Mn2+) 0.002 M, Vmax 1.437e-07 M s^-1

Reaction: ATP + Rv0681 <-> ADP + phosphorylated Rv0681 (SABIO-RK)